TFCP2L1 (transcription factor CP2 like 1)
Homo sapiens, CollecTRI2

Regulator class: DNA-binding transcription factor
Content: signed links from curated resources and from text mining of abstracts (ExTRI2); counts in brackets are statements of an increase or a decrease

Activated targets (9):
- KLF4 (KLF transcription factor 4): ExTRI2; PMID 30782842
- CPT1A (carnitine palmitoyltransferase 1A): ExTRI2; PMID 33950553
- GRHL1 (grainyhead like transcription factor 1): ExTRI2, NTNU Curated (2 up, 0 down); PMID 18004979
- NANOG (Nanog homeobox): ExTRI2; PMID 23942238
- CRYAB (crystallin alpha B): ExTRI2; PMID 16184762
- MPZ (myelin protein zero): ExTRI2; PMID 34581937
- ESRRB (estrogen related receptor beta): ExTRI2; PMID 30782842
- PRDM14 (PR/SET domain 14): ExTRI2; PMID 34555410
- JAG1 (jagged canonical Notch ligand 1): ExTRI2; PMID 28577314

Repressed targets (4):
- PAK1 (p21 (RAC1) activated kinase 1): ExTRI2 (0 up, 2 down); PMID 31776835, 33651257
- CYP11A1 (cytochrome P450 family 11 subfamily A member 1): ExTRI2, TRRUST (1 up, 1 down); PMID 18004979, 15471945, 17594537
- LEF1 (lymphoid enhancer binding factor 1): ExTRI2; PMID 28982712
- ID2 (inhibitor of DNA binding 2): ExTRI2 (0 up, 2 down); PMID 35729325

Targets with no sign in the literature, given a positive sign by the database's default rules (2):
- CCNE1 (cyclin E1): ExTRI2; PMID 31462142
- MTA1 (metastasis associated 1): ExTRI2; PMID 28982712
